One subsystem of Pseudomonas aeruginosa UCBPP-PA14 (BioModels MODEL2106110001), a genome-scale metabolic model of Pseudomonas aeruginosa UCBPP-PA14: 3 reactions and 3 genes.

reaction | equation | compartment | EC | gene rule | PMID
L-tryptophan:oxygen 2,3-oxidoreductase (decyclizing) | O2 + L-Tryptophan => N-Formylkynurenine | cytosol | 1.13.11.11, 1.13.11.52 | PA14_30750 | -
N-Formyl-L-kynurenine amidohydrolase | H2O + N-Formylkynurenine <=> Formate + H+ + L-Kynurenine | cytosol | 3.5.1.9 | kynB | -
Kynureninase | H2O + L-Kynurenine => L-Alanine + H+ + Anthranilate | cytosol | 3.7.1.3 | PA14_37610 | -

Genes: PA14_37610, kynB, PA14_30750

Subsystem: Tryptophan metabolism